Reaction: n UDP-N-acetyl-D-glucosamine + G13173 <=> n UDP + beta-O-GlcNAcylated WTA
KEGG reaction R12872

Equation:
n UDP-N-acetyl-D-glucosamine + G13173 <=> n UDP + beta-O-GlcNAcylated WTA

Pathways:
- Teichoic acid biosynthesis (map00552)

Enzymes:
- poly(ribitol-phosphate) beta-N-acetylglucosaminyltransferase (EC 2.4.1.355)

Orthologs:
- poly(ribitol-phosphate) beta-N-acetylglucosaminyltransferase (tarS, K22708)

Comment:
- Same as: R12014
